Caption: Examples of interplays between SL and NO signaling in animal (A,B) and plant cells (C,D). (A) NO regulates Cer formation from sphingomyelin in a dose-dependent process. Low NO concentrations inhibit sphingomyelinase activity (SMase) leading to low Cer levels that are further degraded to sphingosine (Sph) by ceramidases. High NO concentrations stimulate SMase activities while inhibiting ceramidases, therefore leading to high Cer levels. This differential control of SMases by NO participates in Cer-dependent cell survival or death. (B) Cer formation indirectly triggers endothelial NOS (eNOS) activation and NO formation. Sphingosine-1P (S1P) is formed from Cer degradation and subsequent phosphorylation of Sph. S1P is externalized and perceived on the outer cell surface by specific S1P receptors (S1PR). Activated S1PR trigger eNOS activation via an increase of cytosolic Ca2+ concentration and/or via the regulation of the PI3K/Akt signaling pathway. eNOS-evoked NO eventually down-regulates Cer-activated signaling pathways. (C) Complex SL (fungal cerebrosides), SL precursors (LCB), or SL analogs (AAL fungal toxin) act as potent inducers of NO formation. Such NO production might participate in specific aspects of SL-triggered cell death or defense responses. (D) Plant exposure to cold triggers the formation of NO that down-regulates the synthesis of phospho-SL (i.e., Cer-P and LCB-P). In addition, NO participates in the modification of membrane SL content resulting from low temperature exposure.
Paper: Nitric oxide-sphingolipid interplays in plant signalling: a new enigma from the Sphinx?. Isabelle Guillas, et al. Front Plant Sci. 2013;4:341. PMC3770979, FIGURE 1
Pathway figure: Nitric oxide-sphingolipid interplays in signalling
